Ureidoglycine (cpd30614) in ModelSEED biochemistry

Formed in:
- H2O + H+ + Allantoate <=> CO2 + NH3 + Ureidoglycine (rxn35434)
Consumed in:
- H2O + H+ + Ureidoglycine <=> NH3 + Ureidoglycolate (rxn35446)